EC 1.17.99.6: epoxyqueuosine reductase (BRENDA)
Reaction: queuosine34 in tRNA + acceptor + H2O = epoxyqueuosine34 in tRNA + reduced acceptor
Class: Oxidoreductases > Acting on CH or CH2 groups > With unknown physiological acceptors
Synonyms: oQ reductase, QueG
MetaCyc pathways: queuosine biosynthesis I (de novo); queuosine biosynthesis III (queuosine salvage)

Protein in Streptococcus thermophilus: A0A0R4I997 [Payne 2015, Halliwell 2021]
Natural substrates and products in Streptococcus thermophilus: queuosine34 in tRNA + acceptor + H2O -> epoxyqueuosine34 in tRNA + reduced acceptor [Payne 2015, Halliwell 2021]
Substrates and products in Streptococcus thermophilus: epoxyqueuosine34 in tRNA + reduced methyl viologen -> queuosine34 in tRNA + methyl viologen + H2O [Payne 2015]
Cofactors in Streptococcus thermophilus: Cobalamin [Payne 2015]; [4Fe-4S]-center [Payne 2015]; Cobalamin (the enzyme contains a central cobalamin and 2 [4Fe-4S] clusters) [Halliwell 2021]; [4Fe-4S] cluster (the enzyme contains a central cobalamin and 2 [4Fe-4S] clusters) [Halliwell 2021]
Metals and ions in Streptococcus thermophilus: Co2+ (the enzyme contains a central cobalamin) [Halliwell 2021]; Fe2+ (the enzyme contains 2 [4Fe-4S] clusters) [Halliwell 2021]
Specific activity in Streptococcus thermophilus: 130 µmol/min/mg (purified recombinant enzyme produced from Shimwellia blattae, pH 7.5, 30°C) [Halliwell 2021]; 170-200 µmol/min/mg (purified recombinant enzyme produced from Escherichia coli, pH 7.5, 30°C) [Halliwell 2021]; 180-260 µmol/min/mg (purified recombinant enzyme produced from Vibrio natrigenes, pH 7.5, 30°C) [Halliwell 2021]; 290 µmol/min/mg (purified recombinant enzyme produced from Bacillus megaterium, pH 7.5, 30°C) [Halliwell 2021]
Function in Streptococcus thermophilus: evolution (the enzyme belongs to the family of cobalamin class-III dependent enzymes. They are related to the reductive dehalogenases (RDases) of the same family) [Halliwell 2021]
Subunits in Streptococcus thermophilus: x * 49000, SDS-PAGE [Payne 2015]; x * 47019, electrospray ionization mass spectrometry [Payne 2015]; x * 45000, about, recombinant His-tagged enzyme, SDS-PAGE [Halliwell 2021]
pH optimum in Streptococcus thermophilus: 7.5 (assay at) [Halliwell 2021]
Temperature optimum in Streptococcus thermophilus: 30 °C (assay at) [Halliwell 2021]
Crystal structure in Streptococcus thermophilus: sitting drop vapor diffusion method, using 0.3 M sodium acetate, 0.1 M Tris-HCl, pH 7.5, 15% (w/v) PEG 4000 [Payne 2015]
Cloning in Streptococcus thermophilus: expressed in Bacillus megaterium DSM319 cells [Payne 2015]; gene stoQ, StoQ is used as a model class-III cobalamin-dependent enzyme for analysis and evaluation of heterologous expression, overview. Recombinant expression of His-tagged enzyme in Bacillus megaterium from plasmid pN-His-TEV1622, in Escherichia coli strain HMS174(DE3) from plasmid pET28a, in Shimwellia blattae from plasmid pASK-IBA63c-plus, and in a commercial strain of Vibrio natrigenes, coexpression with the cobalamin transporter BtuB in Escherichia coli which supports increased cobalamin incorporation into the enzyme, while expression in Bacillus megaterium results in the highest levels of cofactor incorporation. NaCl has proved essential for optimal growth and also protein synthesis in Vibrio natrigenes, therefore potentially explaining the increased purified StoQ obtained under these conditions, as well as cobalamin incorporation due to increased expression of salvage systems. Importance of expression conditions has also been proven in Shimwellia blattae [Halliwell 2021]
Purification in Streptococcus thermophilus: Ni-NTA agarose column chromatography, and heparin column chromatography [Payne 2015]; recombinant His-tagged enzyme from Bacillus megaterium, Escherichia coli strain HMS174(DE3), Shimwellia blattae, and Vibrio natrigenes by ultrafiltration and then dependent on the expression host by nickel affinity chromatography, ultrafiltration, and gel filtration. Purification of 57-86 mg of protein from Vibrio natrigenes, 180 mg from Shimwellia blattae, 63-130 mg from Escherichia coli, and 14 mg from Bacillus megaterium [Halliwell 2021]
Names used in Streptococcus thermophilus: QueG [Payne 2015, Halliwell 2021]; StoQ [Halliwell 2021]

Protein in Bacillus subtilis: queG (P97030) [Miles 2011]; studied in [Miles 2015]
Natural substrates and products in Bacillus subtilis: epoxyqueuosine34 in tRNA + reduced acceptor -> queuosine34 in tRNA + acceptor + H2O (the enzyme catalyses the last step in the bacterial biosynthetic pathway to queuosine, the modified guanosine base in the wobble position in tRNAs specific for Tyr, His, Asp or Asn) [Miles 2011]; queuosine34 in tRNA + acceptor + H2O -> epoxyqueuosine34 in tRNA + reduced acceptor [Miles 2015]
Substrates and products in Bacillus subtilis: epoxyqueuosine34 in tRNA + reduced methyl viologen -> queuosine34 in tRNA + methyl viologen + H2O (the recombinant Bacillus subtilis enzyme catalyzes the conversion of epoxyqueuosine to queuoseine in a synthetic substrate, as well as undermodified RNA isolated from an oQ reductase knockout strain) [Miles 2011]; epoxyqueuosine34 in tRNA + reduced methyl viologen -> queuosine34 in tRNA + methyl viologen + H2O [Miles 2015]
Cofactors in Bacillus subtilis: Cobalamin [Miles 2015]; [4Fe-4S]-center (two [4Fe-4S] clusters) [Miles 2015]
Activators (+) in Bacillus subtilis: Cobalamin (stimulates) [Miles 2011]
Function in Bacillus subtilis: metabolism (the enzyme catalyses the last step in the bacterial biosynthetic pathway to queuosine, the modified guanosine base in the wobble position in tRNAs specific for Tyr, His, Asp or Asn) [Miles 2011]
Subunits in Bacillus subtilis: x * 48700, calculated from amino acid sequence [Miles 2015]; x * 50000. SDS-PAGE [Miles 2015]
pH optimum in Bacillus subtilis: 7.2 (assay at) [Miles 2011]
Cloning in Bacillus subtilis: expression in Escherichia coli [Miles 2011]; expressed in Escherichia coli BL21(DE3) cells [Miles 2015]
Purification in Bacillus subtilis: StrepTrap column chromatography [Miles 2015]
Names used in Bacillus subtilis: oQ reductase [Miles 2011]; QueG [Miles 2011, Miles 2015]

Protein in Escherichia coli: queG (P39288) [Miles 2011]
Natural substrates and products in Escherichia coli: epoxyqueuosine34 in tRNA + reduced acceptor -> queuosine34 in tRNA + acceptor + H2O (the enzyme catalyses the last step in the bacterial biosynthetic pathway to queuosine, the modified guanosine base in the wobble position in tRNAs specific for Tyr, His, Asp or Asn) [Miles 2011]
Substrates and products in Escherichia coli: epoxyqueuosine34 in tRNA + reduced methyl viologen -> queuosine34 in tRNA + methyl viologen + H2O (conversion of epoxyqueuosine to queuoseine is carried out using either a 17-mer oQ-containing RNA stem loop) [Miles 2011]
Activators (+) in Escherichia coli: Cobalamin (stimulates) [Miles 2011]
Function in Escherichia coli: metabolism (the enzyme catalyses the last step in the bacterial biosynthetic pathway to queuosine, the modified guanosine base in the wobble position in tRNAs specific for Tyr, His, Asp or Asn) [Miles 2011]
pH optimum in Escherichia coli: 7.2 (assay at) [Miles 2011]
Names used in Escherichia coli: oQ reductase [Miles 2011]; QueG [Miles 2011]

Protein in Acinetobacter baylyi: queH (Q6FAK7) [Zallot 2017]
Natural substrates and products in Acinetobacter baylyi: queuosine34 in tRNA + acceptor + H2O -> epoxyqueuosine34 in tRNA + reduced acceptor [Zallot 2017]
Cloning in Acinetobacter baylyi: expressed in Escherichia coli BL21-CodonPlus (DE3)-RIPL, Rosetta 2(DE3) pLysS, and OverExpress C41(DE3) cells [Zallot 2017]
Purification in Acinetobacter baylyi: Ni-NTA column chromatography and Superdex 200 gel filtration [Zallot 2017]
Names used in Acinetobacter baylyi: duf 208 [Zallot 2017]; oQ reductase [Zallot 2017]; QueG [Zallot 2017]; queH [Zallot 2017]

Protein in Lacticaseibacillus casei: studied in [Zallot 2017]
Natural substrates and products in Lacticaseibacillus casei: queuosine34 in tRNA + acceptor + H2O -> epoxyqueuosine34 in tRNA + reduced acceptor [Zallot 2017]
Cloning in Lacticaseibacillus casei: expressed in Escherichia coli BL21-CodonPlus (DE3)-RIPL, Rosetta 2(DE3) pLysS, and OverExpress C41(DE3) cells [Zallot 2017]
Purification in Lacticaseibacillus casei: Ni-NTA column chromatography and Superdex 200 gel filtration [Zallot 2017]
Names used in Lacticaseibacillus casei: duf 208 [Zallot 2017]; oQ reductase [Zallot 2017]; QueG [Zallot 2017]; queH [Zallot 2017]

Protein in Ligilactobacillus salivarius: studied in [Zallot 2017]
Natural substrates and products in Ligilactobacillus salivarius: queuosine34 in tRNA + acceptor + H2O -> epoxyqueuosine34 in tRNA + reduced acceptor [Zallot 2017]
Cloning in Ligilactobacillus salivarius: expressed in Escherichia coli BL21-CodonPlus (DE3)-RIPL, Rosetta 2(DE3) pLysS, and OverExpress C41(DE3) cells [Zallot 2017]
Purification in Ligilactobacillus salivarius: Ni-NTA column chromatography and Superdex 200 gel filtration [Zallot 2017]
Names used in Ligilactobacillus salivarius: duf 208 [Zallot 2017]; oQ reductase [Zallot 2017]

Protein in Bacillus subtilis 168: queG (P97030) [Miles 2011]
Natural substrates and products in Bacillus subtilis 168: epoxyqueuosine34 in tRNA + reduced acceptor -> queuosine34 in tRNA + acceptor + H2O (the enzyme catalyses the last step in the bacterial biosynthetic pathway to queuosine, the modified guanosine base in the wobble position in tRNAs specific for Tyr, His, Asp or Asn) [Miles 2011]
Substrates and products in Bacillus subtilis 168: epoxyqueuosine34 in tRNA + reduced methyl viologen -> queuosine34 in tRNA + methyl viologen + H2O (the recombinant Bacillus subtilis enzyme catalyzes the conversion of epoxyqueuosine to queuoseine in a synthetic substrate, as well as undermodified RNA isolated from an oQ reductase knockout strain) [Miles 2011]

Protein in Lacticaseibacillus casei ATCC 334 / Ligilactobacillus salivarius ATCC 11741: studied in [Zallot 2017]
Natural substrates and products in Lacticaseibacillus casei ATCC 334 / Ligilactobacillus salivarius ATCC 11741: queuosine34 in tRNA + acceptor + H2O -> epoxyqueuosine34 in tRNA + reduced acceptor [Zallot 2017]

References:
[Miles 2011] Miles, Z.D.; McCarty, R.M.; Molnar, G.; Bandarian, V. Discovery of epoxyqueuosine (oQ) reductase reveals parallels between halorespiration and tRNA modification (2011), Proc. Natl. Acad. Sci. USA, 108, 7368-7372.
[Zallot 2017] Zallot, R.; Ross, R.; Chen, W.H.; Bruner, S.D.; Limbach, P.A.; de Crecy-Lagard, V. Identification of a novel epoxyqueuosine reductase family by comparative genomics (2017), ACS Chem. Biol., 12, 844-851 .
[Miles 2015] Miles, Z.D.; Myers, W.K.; Kincannon, W.M.; Britt, R.D.; Bandarian, V. Biochemical and spectroscopic studies of epoxyqueuosine reductase a novel iron-sulfur cluster- and cobalamin-containing protein involved in the biosynthesis of queuosine (2015), Biochemistry, 54, 4927-4935 .
[Payne 2015] Payne, K.A.; Fisher, K.; Sjuts, H.; Dunstan, M.S.; Bellina, B.; Johannissen, L.; Barran, P.; Hay, S.; Rigby, S.E.; Leys, D. Epoxyqueuosine reductase structure suggests a mechanism for cobalamin-dependent tRNA modification (2015), J. Biol. Chem., 290, 27572-27581 .
[Halliwell 2021] Halliwell, T.; Fisher, K.; Payne, K.A.P.; Rigby, S.E.J.; Leys, D. Heterologous expression of cobalamin dependent class-III enzymes (2021), Protein Expr. Purif., 177, 105743.